Anti-oxidative signaling and anti-apoptosis signaling pathways
Pomalidomide Ameliorates H2O2-Induced Oxidative Stress Injury and Cell Death in Rat Primary Cortical Neuronal Cultures by Inducing Anti-Oxidative and Anti-Apoptosis Effects. Yan-Rou Tsai, et al. Int J Mol Sci. 2018 Oct;19(10):3252. PMC6213994, Figure 6

Proposed neuroprotective mechanisms underlying the cellular responses to H2O2-induced oxidative stress after pre-treatment with pomalidomide via Nrf2-SOD2/Catalase anti-oxidative signaling pathway and BAX-Cytochrome c (Cyt c)-PARP anti-apoptosis signaling pathway. Nrf2, nuclear factor erythroid derived 2; SOD2, superoxide dismutase 2.

Automatic matches of the figure's words to Homo sapiens gene names (unchecked): BAX, SOD2, KEAP1
